11,12-dihydro-12-oxoleukotriene C4 (Homo sapiens): relations recorded in Recon X
These relations were computed from reaction records, so a cited paper may support only one of the underlying steps.

11,12-dihydro-12-oxoleukotriene C4 is produced from 11,12-dihydro-(12R)-hydroxyleukotriene C4 [PMID 8244977]; 12-dehydro-leukotriene B4(1-) [PMID 8244977]; glutathionate(1-) [PMID 8244977].
11,12-dihydro-12-oxoleukotriene C4 is used to produce 11,12-dihydro-(12R)-hydroxyleukotriene C4 [PMID 8244977]; 12-dehydro-leukotriene B4(1-) [PMID 8244977]; glutathionate(1-) [PMID 8244977].